SynGO synapse annotation of sky
GO-CAM causal activity model. Organism: Drosophila melanogaster.
Rationale: To study the protein expression pattern and subcellular localization of TBC1D24 / Skywalker (short name Sky), authors created a genomic EGFP-tagged construct (GFP-Sky+) (Figure S1E). The presence of this construct rescues sky related phenotypes (Figure 1C), indicating that GFP-Sky is functional. GFP-Sky appears enriched at synaptic areas in the ventral nerve cord (VNC) of third instar larvae (L3) (Figure 1E). Authors also observe abundant labeling at neuromuscular junction (NMJ) boutons where Sky is present both pre- and postsynaptically (Figure 1H-M). Additionally, an antibody raised against full length HIS-Sky also labels the VNC neuropile (Figure 1F) and NMJ boutons, and this staining is strongly reduced in sky hypomorphic mutants (more than 2-fold), indicating the labeling is specific (Figure 1G). Rationale for cytosolic localization is inferred from protein properties, as it does not present any transmembrane domains. 14/01/2021 Dnyanada: The paper demonstrates the localisation of GFP-TBC1D24 in the NMJ. However, the images do not provide sufficient resolution to distinguish between pre or postsynaptic localisation. Besides, the localisation is based on overexpression of the protein. Based on these two points, "synapse" was chosen as the appropriate ontology term.. Experimental description: "Larvae were grown on grape juice plates with fresh yeast paste", "All fly stocks were kept on standard corn meal and molasses medium at room temperature", "In this work, we present evidence that (...) Skywalker (Sky) facilitates endosomal trafficking of synaptic vesicles at Drosophila neuromuscular junction boutons"
Gene products: sky

Annotated activities:
1. activity of sky [confocal microscopy, immunodetection assay, knockout: PMID 21458671]
   occurs in: synapse (part of neuromuscular junction) [PMID 21458671]